Possible Homo sapiens genes, matched automatically to the figure's text: H2AX, ATM, RAD51, BRCA2, RAD52, PALB2
Possible Mus musculus genes, matched automatically to the figure's text: H2ax, Atm, Rad51, Brca2, Rad52, Palb2

Caption: MiRNA regulation of homologous recombination (HR) repair factors after IR. After double strand break (DSB) recognition, BRCA1 (black arrow, pointing up) is phosphorylated by Chk2 kinase and an endonuclease CtIP is delivered for promotion end resection. While, at a later step of HR, BRCA1 recruits PALB2, which mediates promotion of BRCA2 to arrangement on the DNA template. Active BRCA2 (black arrow, pointing up) proteins displaces replication protein A (RPA) in order to load RAD51 onto the DNA. However, low BRCA2 protein levels cause increased levels of RAD52, which promote RAD51 for accurate homologous recombination (HR) repair in BRCA2-deficient cells. The lack of BRCA2 and RAD52 (black arrow, pointing down) causes the most severe genome defects. Major components of the HR pathway are arranged in a scheme based on the aspect of the miRNA regulation post-IR.
Paper: Regulation of DNA Damage Response and Homologous Recombination Repair by microRNA in Human Cells Exposed to Ionizing Radiation. Magdalena Szatkowska, et al. Cancers (Basel). 2020 Jul;12(7):1838. PMC7408912, F5
Pathway figure: MiRNA regulation of homologous recombination (HR) repair factors after IR
